Fructose and mannose metabolism; rn01100 Metabolic pathways; rn01120 Microbial metabolism in diverse environments in Acinetobacter baumannii ATCC 19606 = CIP 70.34 = JCM 6841
Subsystem of Curated model of A. baumannii ATCC 19606 (BioModels MODEL2406250008), a genome-scale metabolic model of Acinetobacter baumannii ATCC 19606 = CIP 70.34 = JCM 6841. It holds 1 reaction and 1 gene.

1. D-fructose 1-phosphate D-glyceraldehyde-3-phosphate-lyase (R02568), EC 4.1.2.13
   D-Fructose 1-phosphate -> Glycerone phosphate + D-Glyceraldehyde  (cytoplasm)
   Genes: PROKKA_03112